LexA regulon
Erwinia carotovora subsp. atroseptica SCRI1043, RegPrecise 3

Biological process: SOS response
Effector: DNA damage
Regulator family: LexA
Regulator locus tag: ECA0630
Regulog: LexA - Enterobacteriales
Regulator type: Transcription factor
Regulation mode: repressor
Size: 17 genes in 15 operons
Method: comparative genomics reconstruction; positions are relative to the first gene's start codon

Regulated operons:
Operon uvrD
  Site: ATCTGTATAAATCACCAGTG at -71 (score 4.5)
  uvrD (ECA4179): ATP-dependent DNA helicase II
Operon recA-recX
  Site: TGCTGTATGTGTATACAGTA at -101 (score 5.7)
  recA (ECA3369): Recombinase A
  recX (ECA3368): regulatory protein RecX
Operon sulA
  Site: TACTGTATGTTCATACAGTA at -41 (score 6.1)
  sulA (ECA1752): Cell division inhibitor sulA
Operon lexA
  Sites: ACCTGTATATACTCACAGCA at -47 (score 5); GACTGTATAAACAACCAGGG at -26 (score 5)
  lexA (ECA0630): LexA repressor
Operon dinB
  Site: ATCTGTATATTCATACAGTA at -36 (score 5.5)
  dinB (ECA3468): DNA polymerase IV (EC 2.7.7.7)
Operon ftsK
  Site: TCCTGTGAATTTATACAGTC at -78 (score 5)
  ftsK (ECA2647): DNA translocase FtsK
Operon ydjM
  Site: TACTGTATAAAATAACAGTT at -36 (score 5.4)
  ydjM (ECA2409): membrane-bound metal-dependent hydrolase
Operon recN
  Sites: TACTGTATATAAAACCAGTT at -61 (score 5.7); TACTGTATGTAAACACAGTC at -39 (score 5.4)
  recN (ECA0840): DNA repair protein RecN
Operon uvrB
  Site: TgCTGTtTtTATATcCAGTA at -232 (score 5.6)
  uvrB (ECA2820): Excinuclease ABC subunit B
Operon dinI
  Site: AACTGTATAAATAAACAGTT at -38 (score 5.9)
  dinI (ECA1786): DNA damage-inducible protein
Operon ruvA-ruvB
  Site: TGCTGGATATTCATCCAGCC at -84 (score 4.9)
  ruvA (ECA2492): Holliday junction helicase subunit A
  ruvB (ECA2491): Holliday junction DNA helicase B
Operon tag
  Site: CGCTGGTTGCATATACAGCA at -115 (score 4.9)
  tag (ECA0082): DNA-3-methyladenine glycosylase I
Operon ssb
  Site: AACTGAATGAATATCCAGTA at -158 (score 5.5)
  ssb (ECA3690): single-strand binding protein
Operon uvrA
  Site: TACTGGATATTCATTCAGTT at -107 (score 5.5)
  uvrA (ECA3689): excinuclease ABC subunit A
Operon rmuC
  Site: TTCTGGACATCCATACAGTA at -64 (score 4.9)
  rmuC (ECA0195): DNA recombination protein RmuC
